Organism: Mus musculus

Ligands in cell-cell communication lists:
Vitamin A: listed by MEBOCOST; metabolite nuclear receptor

Receptor: Nr2c2
Protein name: Nuclear receptor subfamily 2 group C member 2